EC 2.3.1.192: glycine N-phenylacetyltransferase (BRENDA)
Reaction: phenylacetyl-CoA + glycine = CoA + phenylacetylglycine
Class: Transferases > Acyltransferases > Transferring groups other than aminoacyl groups
Synonyms: AAC, arylacetyl acyl-CoA:amino acid N-acyltransferase, arylacetyl-CoA N-acyltransferase, arylacetyltransferase, GAT, phenylacetyltransferase
KEGG pathways: Phenylalanine metabolism
MetaCyc pathways: L-phenylalanine degradation IV (mammalian, via side chain)

Nandi, D.L.; Lucas, S.V.; Webster, L.T. Benzoyl-coenzyme A:glycine N-acyltransferase and phenylacetyl-coenzyme A:glycine N-acyltransferase from bovine liver mitochondria. Purification and characterization (1979), J. Biol. Chem., 254, 7230-7237.
Organisms: Bos taurus
Reaction and mechanism: phenylacetyl-CoA + glycine = CoA + phenylacetylglycine (sequential reaction mechanism in which the acyl-CoA substrate adds to the enzyme first, glycine adds before CoA leaves, and the peptide product dissociates last)
Substrates and products: indoleacetyl-CoA + glycine -> N-indoleacetylglycine + CoA; phenylacetyl-CoA + glycine -> phenylacetylglycine + CoA (glycine is the preferred acceptor); phenylacetyl-CoA + L-asparagine -> ? + CoA (stereospecific for the L-isomer of asparagine); phenylacetyl-CoA + L-glutamine -> ? + CoA (stereospecific for the L-isomer of glutamine)
Metals and ions: addition of monovalent cations is required
Inhibitors (-): 5,5'-dithiobis(2-nitrobenzoate) (phenylacetyl-CoA partially protects phenylacetyltransferase against 5,5'-dithiobis(2-nitrobenzoate) inactivation); acylglycine (noncompetitive); benzoyl-CoA; butyryl-CoA; CoA (noncompetitve); Ni2+ (2 mM, 28% residual activity); p-chloromercuribenzoate; Zn2+ (1 mM, 46% residual activity)
Specific activity: 0.051 µmol/min/mg (pH not specified in the publication, temperature not specified in the publication)
Source tissue: liver
Subunits: monomer (1 * 33000, SDS-PAGE)
Molecular weight: 33000 Da (gel filtration)
pH optimum: 8.4-8.6

Kelley, M.; Vessey, D.A. The effects of ions on the conjugation of xenobiotics by the aralkyl-CoA and arylacetyl-CoA N-acyltransferases from bovine liver mitochondria (1990), J. Biochem. Toxicol., 5, 125-135.
Organisms: Bos taurus
Substrates and products: 1-naphthylacetyl-CoA + glycine -> 1-naphthylacetylglycine + CoA (best substrate); arginine and glutamine can substitute for glycine in the phenylacetyl-CoA assay and, while the rates are lower, they are equivalently affected by salt. No substrate: benzoyl-CoA, butyryl-CoA, and salicyl-CoA; phenylacetyl-CoA + glycine -> phenylacetylglycine + CoA (best substrate); phenylacetyl-CoA + L-arginine -> ? + CoA (at 20% of the rate with glycine); phenylacetyl-CoA + L-glutamine -> ? + CoA (at 6% of the rate with glycine)
Metals and ions: Ca2+ (activation at both physiological and high substrate concentration); K2SO4 (55 mM, 67% residual activity at physiological substrate concentration, 110% of initial activity at high substrate concentration); Mg2+ (1 mM, about 10% activation, 10 mM, inihibition at physiological substrate concentration, activation at high substrate concentration)
Activators (+): KCl (110 mM, 72% residual activity at physiologic substrate concentration, 195% of initial activity at high substrate concentration); phosphate (37 mM, 140-175% of initial activity at low and high substrate concentration)
Inhibitors (-): citrate (40 mM, 22% residual activity); CoA (at physiologic concentrations of substrate, the arylacetyl transferase is extensively inhibited by CoA, inhibition is greatly reduced by ions. The 3-phosphate group on CoA is important for binding to the salt-free enzyme but in the presence of ions its importance is diminished); K2SO4 (55 mM, 67% residual activity at physiological substrate concentration, 110% of initial activity at high substrate concentration); KCl (110 mM, 72% residual activity at physiologic substrate concentration, 195% of initial activity at high substrate concentration. Inhibition results in a large decrease in the affinity of the enzyme for phenylacetyl-CoA. In the presence of KCl the KD values for phenylacetyl-CoA and naphthylacetyl-CoA are similar, but the KD for glycine is extremely high for 1-naphthylacetyl-CoA conjugation); Mg2+ (1 mM, about 10% activation, 10 mM, inihibition at physiological substrate concentration, activation at high substrate concnetration)
IC50: 0.1 mM for CoA (pH 8.0, 30°C, assay at 3.5 mM glycine, 0.020 mM phenylacetyl-CoA and in the absence of ions)
Specific activity: 49 µmol/min/mg (pH 8.0, 30°C)
Localisation: mitochondrion
Source tissue: liver
Subunits: monomer (1 * 33500, SDS-PAGE)
Molecular weight: 32000 Da (gel filtration); 33500 Da (1 * 33500, SDS-PAGE)
pI: 7.5 (isoelectric focusing)

Kelley, M.; Vessey, D.A. Characterization of the acyl-CoA:amino acid N-acyltransferases from primate liver mitochondria (1994), J. Biochem. Toxicol., 9, 153-158.
Organisms: Homo sapiens
Substrates and products: 1-naphtylacetyl-CoA + L-glutamine -> ? + CoA (3-5% of the rate with phenacetyl-CoA); indoleacetyl-CoA + L-glutamine -> ? + CoA (3-5% of the rate with phenacetyl-CoA); glycination of phenylacetyl-CoA by human phenacetyltransferase can only be detected at a concentration of glycine above 50 mM, and the rates are below 2% of the rate of glutamination; phenylacetyl-CoA + L-glutamine -> phenylacetyl-L-glutamine + CoA (may substitue for glycine, but at lower rate)
Inhibitors (-): KCl (80 mM KC1, ca. 30% inhibition, inhibition is seen at all concentrations of glutamine up to 150 mM); human enzyme is insensitive to salts
KM: 120 mM for L-glutamine (pH 8.0, 30°C)
Localisation: mitochondrion
Source tissue: liver
Purification: partial
Names used: AAC

Kelley, M.; Vessey, D.A. Interaction of 2,4-dichlorophenoxyacetate (2,4-D) and 2,4,5-trichlorophenoxyacetate (2,4,5-T) with the acyl-CoA: amino acid N-acyltransferase enzymes of bovine liver mitochondria (1986), Biochem. Pharmacol., 35, 289-295.
Organisms: Bos taurus
Substrates and products: 2,4-dichlorophenoxyacetyl-CoA + glycine -> 2,4-dichlorophenoxyacetylglycine + CoA; no substrate: 2,4,5-trichlorophenoxyacetyl-CoA; phenoxyacetyl-CoA + glycine -> phenoxyacetylglycine + CoA (overall rate of conjugation of the phenoxyherbicides are slow relative to the standard substrate phenylacetyl-CoA); phenylacetyl-CoA + glycine -> phenylacetylglycine + CoA
Inhibitors (-): 2,4,5-trichlorophenoxyacetyl-CoA (competitive); 2,4-dichlorophenoxyacetyl-CoA (competitive)
KM: 9 mM for glycine (cosubstrate phenylacetyl-CoA, pH 8.0, 30°C); 1000 mM for glycine (cosubstrate 2,4-dichlorophenoxyacetyl-CoA pH 8.0, 30°C)
Localisation: mitochondrion
Source tissue: liver
Names used: phenylacetyltransferase

Vessey, D.A.; Lau, E. Determination of the sequence of the arylacetyl acyl-CoA:amino acid N-acyltransferase from bovine liver mitochondria and its homology to the aralkyl acyl-CoA:amino acid N-acyltransferase (1998), J. Biochem. Mol. Toxicol., 12, 275-279.
Organisms: Bos taurus
Localisation: mitochondrion
Source tissue: liver
Post-translational modification: proteolytic modification (presence of a signal peptide of 5 kDa)
Subunits: x * 38937, calculated
Molecular weight: 38937 Da (x * 38937, calculated)
Names used: arylacetyl acyl-CoA:amino acid N-acyltransferase; arylacetyltransferase